RAN-TNPO3 complex
Homo sapiens, CORUM

TPNO3 was shown to execute the nuclear import of SRSF1 (ASF/SF2) and SRSF2 (SC35).

Synonyms: RanGTP-IPO12 complex
Functions: nucleus; cytoplasm; protein import into nucleus
Cell line: in vitro
Purification: x-ray crystallography
Reference: PMID 24449914

Subunits (2):
- RAN (RAN, member RAS oncogene family): GTP-binding nuclear protein Ran
- TNPO3 (transportin 3): Transportin-3
